Pathway: peptidoglycan biosynthesis
Organism: Xanthomonas oryzae pv. oryzae (strain MAFF 311018)

Class: Cell wall biogenesis

Member: Phospho-N-acetylmuramoyl-pentapeptide-transferase, gene mraY (XOO3606), UniProt Q2NZB6, EC 2.7.8.13
  UDP-N-acetyl-alpha-D-muramoyl-L-alanyl-gamma-D-glutamyl-meso-2,6-diaminopimeloyl-D-alanyl-D-alanine + di-trans,octa-cis-undecaprenyl phosphate = di-trans,octa-cis-undecaprenyl diphospho-N-acetyl-alpha-D-muramoyl-L-alanyl-D-glutamyl-meso-2,6-diaminopimeloyl-D-alanyl-D-alanine + UMP [RHEA:28386]
  Cofactors: Mg(2+)
  Location: Cell inner membrane; Multi-pass membrane protein
  Function: Catalyzes the initial step of the lipid cycle reactions in the biosynthesis of the cell wall peptidoglycan: transfers peptidoglycan precursor phospho-MurNAc-pentapeptide from UDP-MurNAc-pentapeptide onto the lipid carrier undecaprenyl phosphate, yielding undecaprenyl-pyrophosphoryl-MurNAc-pentapeptide, known as lipid I.
  Evidence for the pathway: by sequence model
Member: Biosynthetic peptidoglycan transglycosylase, gene mtgA (XOO1709), UniProt Q2P4R3, EC 2.4.99.28
  [GlcNAc-(1->4)-Mur2Ac(oyl-L-Ala-gamma-D-Glu-L-Lys-D-Ala-D-Ala)](n)-di-trans,octa-cis-undecaprenyl diphosphate + beta-D-GlcNAc-(1->4)-Mur2Ac(oyl-L-Ala-gamma-D-Glu-L-Lys-D-Ala-D-Ala)-di-trans,octa-cis-undecaprenyl diphosphate = [GlcNAc-(1->4)-Mur2Ac(oyl-L-Ala-gamma-D-Glu-L-Lys-D-Ala-D-Ala)](n+1)-di-trans,octa-cis-undecaprenyl diphosphate + di-trans,octa-cis-undecaprenyl diphosphate + H(+) [RHEA:23708]
  Location: Cell inner membrane; Single-pass membrane protein
  Function: Peptidoglycan polymerase that catalyzes glycan chain elongation from lipid-linked precursors.
  Evidence for the pathway: by sequence model
Member: UDP-N-acetylglucosamine 1-carboxyvinyltransferase, gene murA (XOO1190), UniProt Q2P682, EC 2.5.1.7
  phosphoenolpyruvate + UDP-N-acetyl-alpha-D-glucosamine = UDP-N-acetyl-3-O-(1-carboxyvinyl)-alpha-D-glucosamine + phosphate [RHEA:18681]
  Location: Cytoplasm
  Evidence for the pathway: by sequence model
Member: UDP-N-acetylenolpyruvoylglucosamine reductase, gene murB (XOO2101), UniProt Q2P3M1, EC 1.3.1.98
  UDP-N-acetyl-alpha-D-muramate + NADP(+) = UDP-N-acetyl-3-O-(1-carboxyvinyl)-alpha-D-glucosamine + NADPH + H(+) [RHEA:12248]
  Cofactors: FAD
  Location: Cytoplasm
  Function: Cell wall formation.
  Evidence for the pathway: by sequence model
Member: UDP-N-acetylmuramate--L-alanine ligase, gene murC (XOO3603), UniProt Q2NZB9, EC 6.3.2.8
  UDP-N-acetyl-alpha-D-muramate + L-alanine + ATP = UDP-N-acetyl-alpha-D-muramoyl-L-alanine + ADP + phosphate + H(+) [RHEA:23372]
  Location: Cytoplasm
  Evidence for the pathway: by sequence model
Member: UDP-N-acetylmuramoyl-L-alanine--L-glutamate ligase, gene murD2 (XOO1320), UniProt Q2P5V2, EC 6.3.2.53
  UDP-N-acetyl-alpha-D-muramoyl-L-alanine + L-glutamate + ATP = UDP-N-acetyl-alpha-D-muramoyl-L-alanyl-L-glutamate + ADP + phosphate + H(+) [RHEA:58816] PMID:28294606
  Location: Cytoplasm
  Evidence for the pathway: curator inference (PMID:28294606)
Member: UDP-N-acetylmuramoyl-L-alanyl-D-glutamate--2,6-diaminopimelate ligase, gene murE (XOO3608), UniProt Q2NZB4, EC 6.3.2.13
  UDP-N-acetyl-alpha-D-muramoyl-L-alanyl-D-glutamate + meso-2,6-diaminopimelate + ATP = UDP-N-acetyl-alpha-D-muramoyl-L-alanyl-gamma-D-glutamyl-meso-2,6-diaminopimelate + ADP + phosphate + H(+) [RHEA:23676]
  Cofactors: Mg(2+)
  Location: Cytoplasm
  Function: Catalyzes the addition of meso-diaminopimelic acid to the nucleotide precursor UDP-N-acetylmuramoyl-L-alanyl-D-glutamate (UMAG) in the biosynthesis of bacterial cell-wall peptidoglycan.
  Evidence for the pathway: by sequence model
Member: UDP-N-acetylglucosamine--N-acetylmuramyl-(pentapeptide) pyrophosphoryl-undecaprenol N-acetylglucosamine transferase, gene murG (XOO3604), UniProt Q2NZB8, EC 2.4.1.227
  di-trans,octa-cis-undecaprenyl diphospho-N-acetyl-alpha-D-muramoyl-L-alanyl-D-glutamyl-meso-2,6-diaminopimeloyl-D-alanyl-D-alanine + UDP-N-acetyl-alpha-D-glucosamine = di-trans,octa-cis-undecaprenyl diphospho-[N-acetyl-alpha-D-glucosaminyl-(1->4)]-N-acetyl-alpha-D-muramoyl-L-alanyl-D-glutamyl-meso-2,6-diaminopimeloyl-D-alanyl-D-alanine + UDP + H(+) [RHEA:31227]
  Location: Cell inner membrane; Peripheral membrane protein; Cytoplasmic side
  Function: Cell wall formation. Catalyzes the transfer of a GlcNAc subunit on undecaprenyl-pyrophosphoryl-MurNAc-pentapeptide (lipid intermediate I) to form undecaprenyl-pyrophosphoryl-MurNAc-(pentapeptide)GlcNAc (lipid intermediate II).
  Evidence for the pathway: by sequence model
Member: UDP-N-acetyl-alpha-D-muramoyl-L-alanyl-L-glutamate epimerase, gene murL (XOO1319), UniProt P0DQD8, EC 5.1.1.23
  UDP-N-acetyl-alpha-D-muramoyl-L-alanyl-L-glutamate + ATP + H2O => UDP-N-acetyl-alpha-D-muramoyl-L-alanyl-D-glutamate + AMP + diphosphate + H(+) [RHEA:58812] PMID:28294606
  Evidence for the pathway: curator inference (PMID:28294606)
